A compound

## Properties
Formula: C5H5N
Exact mass: 79.0422
Mol weight: 79.10

## Reactions
S-Adenosyl-L-methionine + this compound <=> S-Adenosyl-L-homocysteine + N-Methylpyridinium (R02862, EC 2.1.1.87)
Thiamine + this compound <=> Heteropyrithiamine + 5-(2-Hydroxyethyl)-4-methylthiazole (R02863, EC 2.5.1.2)

The compound described above: Pyridine
KEGG compound C00747
Also called: Azabenzene

## Cross-references
CAS: 110-86-1
PubChem: 4009
ChEBI: 16227
PDB-CCD: 0PY[PDBj]
J-GLOBAL: J2.883E
